D-galactose 6-phosphate degradation in Staphylococcus aureus (strain N315)

Class: Carbohydrate metabolism

Sub-pathway: D-tagatose 6-phosphate from D-galactose 6-phosphate
Step 1 of 1: Galactose-6-phosphate isomerase subunit LacA, gene lacA (SA1997), UniProt P65251, EC 5.3.1.26
  aldehydo-D-galactose 6-phosphate = keto-D-tagatose 6-phosphate [RHEA:13033]
  Evidence for the pathway: by sequence model
Step 1 of 1: Galactose-6-phosphate isomerase subunit LacB, gene lacB (SA1996), UniProt P65647, EC 5.3.1.26
  aldehydo-D-galactose 6-phosphate = keto-D-tagatose 6-phosphate [RHEA:13033]
  Evidence for the pathway: by sequence model
